Cellular response to mitochondrial stress

Organism: Homo sapiens
Source: Reactome R-HSA-9840373; GO: response to mitochondrial depolarisation (GO:0098780)

Parent pathway: Cellular responses to stress

Mitochondrial stress caused by depolarization of the mitochondrial inner membrane, inhibition of proton flux across the mitochondrial inner membrane, or insufficient protein import capacity caused by inhibition of ATP synthase or iron deficiency is communicated to the cytosol and nucleus, resulting in decreased protein production and increased transcription of chaperones and metabolic genes among others. This pathway is known as the mitochondrial stress response and is a part of mitochondrial signaling and the integrated stress response (Reviewed in Eckl et al. 2021, Picard and Shirihai 2022, Lu et al. 2022, Liu and Birsoy 2023). The mitochondrial stress response participates in adapting cells to harsher environments and, hence, plays a role in tumor progression and metastasis (reviewed in Lee et al. 2022).
In unstressed mitochondria, DELE1 is constitutively imported into the mitochondrial matrix and degraded by the LONP1 ATP-dependent protease (Fessler et al. 2022, Sekine et al. 2023). Mitochondrial stress inhibits the complete transit of DELE1 into the matrix and activates the inner membrane protease OMA1 by self-cleavage (Fessler et al. 2022, Sekine et al. 2023, inferred from the mouse Oma1 homolog in Baker et al. 2014, Zhang et al. 2014). Activated OMA1 cleaves the N-terminal region of DELE1 on the outer face of the inner membrane as DELE1 is unable to fully cross the inner membrane (Fessler et al. 2020, Guo et al. 2020, Fessler et al. 2022). The resulting C-terminal fragment of DELE1 egresses from the intermembrane space to the cytosol where it oligomerizes to form an octamer (Yang et al. 2023) which binds and activates EIF2AK1, a constituent kinase of the integrated stress response that phosphorylates EIF2S1, the alpha subunit of the eukaryotic translation initiation factor 2 (eIF2) (Fessler et al. 2020, Guo et al. 2020, Cheng et al. 2022). Phosphorylation of EIF2S1 inhibits general translation but increases translation of specific mRNAs that possess upstream open reading frames (reviewed in Wek 2018). Among these mRNAs are the transcription factors DDIT3 (CHOP), ATF4, and ATF5, which activate expression of chaperone genes among others.
References, PMID: 37327776, 29440070, 32132706, 34228161, 35163244, 35388015, 36611815, 32132707, 36323233, 36931256, 37550454, 35269393, 24719224, 24550258

Steps in order:

Step 1. OMA1 self-cleaves
In response to depolarization of the inner membrane or apoptotic stimulus, OMA1 cleaves itself to yield an activated form, S-OMA1, which is then degraded (inferred from the mouse homolog). The response of OMA1 to depolarization requires an N-terminal hydrophobic region of OMA1 and an adjacent positively charged region (inferred from the mouse homolog). Cleavage occurs between residues 447 and 456 (443 and 452 of mouse OMA1, Zhang et al. 2014). The activated OMA1 cleaves OPA1, a regulator of mitochondrial fusion; YME1L1, an inner membrane protease; and, probably, DELE1, which transits to the cytosol to activate the integrated stress response (Fessler et al. 2020, Guo et al. 2020).
Reaction: OMA1(144-524):Zn2+ -> OMA1(144-447):Zn2+
Takes place in: mitochondrial inner membrane
Catalyst: OMA1(144-524):Zn2+, metalloendopeptidase activity (EC 3.4.24.-)
Where:
  OMA1(144-524):Zn2+ = complex of Zn2+, OMA1(144-524)
  OMA1(144-447):Zn2+ = complex of Zn2+, S-OMA1
References, PMID: 32132707, 32132706, 24719224
Leads to: step 6, step 2

Step 2. OMA1 cleaves DELE1
OMA1 activated by depolarization of the mitochondrial inner membrane cleaves DELE1 in the N-terminal region (Fessler et al. 2020, Guo et al. 2020, Cheng et al. 2022, Fessler et al. 2022). Whereas the N-terminal region of uncleaved DELE1 is anchored in the mitochondrial inner membrane (Guo et al. 2020, Fessler et al. 2022), the C-terminal fragment of DELE1 is released into the cytosol where it activates the kinase activity of EIF2AK1 (HRI) to phosphorylate the EIF2S1 subunit of the eIF2 complex (Fessler et al. 2020, Guo et al. 2020, Cheng et al. 2022). OMA1 activity is negatively regulated by interaction with the PHB2:STOML2 complex (Cheng et al. 2022). An intermediate length processing product of DELE1 is observed in the mitochondrial matrix (Fessler et al. 2022) leading to the hypothesis that DELE1 is completely imported into the matrix and degraded by LONP1 in unstressed mitochondria (Fessler et al. 2022, Sekine et al. 2023). Upon mitochondrial stress, import of DELE1 into the matrix is blocked and OMA1 at the inner membrane cleaves the N-terminal region of DELE1 resulting in release of the C-terminal fragment into the cytosol (Fessler et al. 2022, Sekine et al. 2023). The PHB2:STOML2 complex interacts with OMA1 and inhibits cleavage of DELE1 (Cheng et al. 2022).
Reaction: H2O [mitochondrial intermembrane space] + DELE1 [mitochondrial inner membrane] -> S-DELE1 [mitochondrial inner membrane]
Catalyst: OMA1(144-447):Zn2+ [mitochondrial inner membrane], metalloendopeptidase activity (EC 3.4.24.-)
Inhibitors (-): PHB2:STOML2 [mitochondrial inner membrane]
Where:
  PHB2:STOML2 = complex of PHB2, STOML2
References, PMID: 37327776, 32132707, 32132706, 35163244, 35388015
Leads to: step 3

Step 3. DELE1(143-515) is released into the cytosol
In unstressed mitochondria, DELE1 is completely imported into the matrix and degraded by LONP1 (Fessler et al. 2022, Sekine et al. 2023), however during depolarization of the inner membrane (Fessler et al. 2020, Guo et al. 2020, Fessler et al. 2022) or iron deficiency (Sekine et al. 2023) the importation of DELE1 is blocked such that the N-terminal region is located in the inner membrane and the C-terminal region is located in the intermembrane space and protrudes into the cytosol (Fessler et al. 2022, Sekine et al. 2023). OMA1 located at the inner membrane cleaves the N-terminal region of DELE1 and the C-terminal cleavage product is released from the intermembrane space into the cytosol (Fessler et al. 2020, Guo et al. 2020, Fessler et al. 2022). DELE1 stalled on the surface of the outer membrane can also activate EIF2AK1 (HRI) (Sekine et al. 2023).
Reaction: S-DELE1 [mitochondrial inner membrane] -> S-DELE1 [cytosol]
References, PMID: 37327776, 32132707, 32132706, 35388015
Leads to: step 4

Step 4. DELE1(143-515) binds EIF2AK1 (HRI)
The C-terminal fragment of cleaved DELE1 interacts with EIF2AK1 (HRI) in the cytosol (Fessler et al. 2020, Guo et al. 2020, Cheng et al. 2022). The interaction activates the kinase activity of EIF2AK1 (Fessler et al. 2020, Guo et al. 2020, Cheng et al. 2022) through a mechanism that may involve oligomerization of DELE1 that serves os a scaffold for EIF2AK1 binding and autophosphorylation (Yang et al. 2023). Activated EIF2AK1 then phosphorylates EIF2S1, a subunit of the EIF2alpha complex that participates in translation initiation (Fessler et al. 2020, Guo et al. 2020, Cheng et al. 2022). Phosphorylation of EIF2S1 causes a decrease in general translation and an increase in translation of specific mRNAs, such as DDIT3 (CHOP) and ATF4, that contain upstream open reading frames (Fessler et al. 2020, Guo et al. 2020, Cheng et al. 2022).
Reaction: 8 S-DELE1 + EIF2AK1 -> DELE1(143-515):HRI
Takes place in: cytosol
Where:
  DELE1(143-515):HRI = complex of 8 S-DELE1, EIF2AK1
References, PMID: 32132707, 37550454, 32132706, 35163244
Leads to: step 5

Step 5. DELE1(143-515):EIF2AK1 enhances phosphorylation of EIF2S1 (EIF2alpha)
The interaction between the C-terminal fragment of DELE1 and EIF2AK1 (HRI) enhances the phosphorylation of EIF2S1 by EIF2AK1 (Fessler et al. 2020, Guo et al. 2020, Cheng et al. 2022) apparently by increasing the autophosphorylation of EIF2AK1 (Fessler et al. 2020, Cheng et al. 2022). EIF2S1 is a subunit of the EIF2alpha complex, which participates in translation initiation. Phosphorylation of EIF2S1 inhibits general translation but increases translation of specific mRNAs such as DDIT3 (CHOP) and ATF4, that have upstream open reading frames (Fessler et al. 2020, Guo et al. 2020, Cheng et al. 2022).
Reaction: MP -> p-S52-EIF2S1:EIF2S2:EIF2S3
Takes place in: cytosol
Positive regulators: DELE1(143-515):HRI
Where:
  MP = complex of EIF2S3, EIF2S2, EIF2S1
  p-S52-EIF2S1:EIF2S2:EIF2S3 = complex of EIF2S3, p-S52-EIF2S1, EIF2S2
  p-S52-EIF2S1: with O-phospho-L-serine at 52
References, PMID: 32132707, 32132706, 35163244

Step 6. OMA1 hydrolyzes YME1L1
Depletion of ATP and depolarization of the mitochondrial inner membrane cause degradation of YME1L1 by OMA1 (Rainbolt et al. 2015, Rainbolt et al. 2016). Oxidative stress, such as hydrogen peroxide, alters the conformation of YME1L1 which may render it susceptible to degradation by OMA1 (Brambley et al. 2019). Depolarization of the mitochondrial inner membrane also causes YME1L1 to reciprocally degrade OMA1 (Rainbolt et al. 2016).
Reaction: YME1L1:Zn2+ hexamer [mitochondrial inner membrane] -> 6 Zn2+ [mitochondrial intermembrane space]
Catalyst: OMA1(144-447):Zn2+ [mitochondrial inner membrane], metalloendopeptidase activity (EC 3.4.24.-)
Inhibitors (-): ATP [mitochondrial intermembrane space]
Where:
  YME1L1:Zn2+ hexamer = complex of 6 YME1L1:Zn2+
  YME1L1:Zn2+ = complex of Zn2+, YME1L1
References, PMID: 25433032, 26923599, 30731091

Genes (9): DELE1, EIF2AK1, EIF2S1, EIF2S2, EIF2S3, OMA1, PHB2, STOML2, YME1L1